Reaction: a short-chain (2E)-enoyl-CoA (MNXM151685) + H2O (WATER) = a (3S)-3-hydroxyacyl-CoA (MNXM729189)
Not balanced or not checked.
Compounds:
- a short-chain (2E)-enoyl-CoA (MNXM151685; chebi:87488), C24H33N7O17P3S*, charge -4, SMILES [*]/C=C/C(=O)SCCNC(=O)CCNC(=O)[C@H](O)C(C)(C)COP(=O)([O-])OP(=O)([O-])OC[C@H]1O[C@@H](N2C=NC3=C2N=CN=C3N)[C@H](O)[C@@H]1OP(=O)([O-])[O-]
- H2O (WATER; mnx:WATER), H2O, charge 0, SMILES [H]O[H]
- a (3S)-3-hydroxyacyl-CoA (MNXM729189; chebi:57318), C24H35N7O18P3S*, charge -4, SMILES [*][C@H](O)CC(=O)SCCNC(=O)CCNC(=O)[C@H](O)C(C)(C)COP(=O)([O-])OP(=O)([O-])OC[C@H]1O[C@@H](N2C=NC3=C2N=CN=C3N)[C@H](O)[C@@H]1OP(=O)([O-])[O-]

The same reaction in each source database:
- Rhea: a short-chain (3S)-3-hydroxyacyl-CoA = a short-chain (2E)-enoyl-CoA + H2O

Names: short-chain-enoyl-CoA hydratase
EC numbers: 4.2.1.150 (short-chain-enoyl-CoA hydratase)
Source identifiers: Rhea 52664
MetaNetX MNXR169908
